SynGO synapse annotation of S1pr2
GO-CAM causal activity model. Organism: Mus musculus.
Rationale: Figure 1: S1PR2 was detected in synaptosomal biochemical fractions prepared from mouse cortex, with slight enrichment in the synaptosome-subfraction enriches the active zone (membrane) as compared to synaptosomes. S1PR2 was also detected in the postsynaptic fraction, albeit at slightly lower level than synaptosomes (and much lower than active zone fraction).. Experimental description: M&M: "Synaptosomal fractionation was modified from Morato et al. [37]. Briefly, the mouse cortex was homogenized in 1 mL of isolation buffer ..." antibody: Rabbit anti-S1PR2, 1:500 (WB)/1:250 (IFn)/1:100 (IFs), Origene (AP01311PU-N)
Gene products: S1pr2

Annotated activities:
1. activity of S1pr2 [cell fractionation, immunodetection assay, qualitative western immunoblotting: PMID 35781853]
   occurs in: presynapse (part of cerebral cortex) [PMID 35781853]